NPTN (Homo sapiens): relations recorded in Comparative Toxicogenomics Database
Gene-to-gene relations here were derived automatically, often by joining two papers through a shared chemical. They need not mean that one gene acts on the other.

NPTN has its expression controlled by FGF2 [PMID 37664457]; INS [PMID 28628672].
NPTN has its state changed by CXCL8 [PMID 25435355, 28238931]; HSPA1A [PMID 25435355, 31730894]; OGA.
NPTN is affected by 2-methylcholine [PMID 21179406]; 3-isobutyl-1-methyl-7H-xanthine [PMID 28628672]; Arsenic Trioxide [PMID 25419056]; Bisphenol B [PMID 34186270]; CGP 52608 [PMID 28238834]; aflatoxin B1 [PMID 30157460]; all-trans-retinoic acid [PMID 33167477]; asbestos [PMID 28722770]; benzo[a]pyrene [PMID 25435355, 27901495]; bisphenol A [PMID 29275510, 34947998]; bisphenol F [PMID 28628672, 34186270]; copper(II) sulfate [PMID 19549813]; crocidolite asbestos [PMID 29279043, 29523930]; cyclosporin A [PMID 25562108]; dexamethasone [PMID 28628672]; disodium selenite [PMID 18175754]; doxorubicin [PMID 29803840]; enzyme inhibitor [PMID 23301498]; hydrogen peroxide [PMID 21179406]; indometacin [PMID 28628672]; ivermectin [PMID 32959892]; lead(0) [PMID 37386098]; methotrexate [PMID 17400583]; potassium chromate [PMID 22714537]; potassium dichromate [PMID 23718831].
NPTN is affected by ribonucleotide; triclosan [PMID 30510588]; urethane [PMID 28818685]; valproic acid [PMID 19101580, 23179753, 25192806, 25979313, 27188386, 28001369 and 1 more].
NPTN is in a complex with RORA.